EC 1.4.3.4: monoamine oxidase (BRENDA) (part 12 of 32)

Inhibitors (-) (continued):
- iproniazid phosphate; Homo sapiens, Rattus norvegicus [Yang 2017]
- Iproniazide; Homo sapiens [Chimenti 2010a, Maccioni 2010]
- Iproniazide (inhibitor of MAO-A and MAO-B); Homo sapiens [Chimenti 2010b]
- Iproniazide (inhibits both MAO-A and MAO-B); Homo sapiens [Alcaro 2010]
- isatin; Homo sapiens, Bos taurus, Rattus norvegicus, Papio sp. [Binda 2003, Hubalek 2005, Cruz 2007, Wang 2007, Van der Walt 2009, Edmondson 2009, Manley-King 2009, Cheng 2019]
- isatin (a nonselective reversible MAO inhibitor, inhibits the MAO A S209E mutant with much lower affinity, 160fold and 20fold, respectively, than the wild-type enzyme); Homo sapiens [Wang 2009a]
- isatin (competitive inhibitor; competitive inhibitor); Homo sapiens [Bonaiuto 2013]
- isatin (inhibitor of MAO-B); Homo sapiens [Chimenti 2010b]
- isatin (monoamine oxidase A; monoamine oxidase B); Homo sapiens [Hubalek 2005]
- isatin (non-specific reversible inhibitor); Homo sapiens [Milczek 2011]
- isatin (reversible inhibitor; reversible inhibitor); Rattus norvegicus [Wang 2009b]
- isocarboxazide; Homo sapiens [Chimenti 2010a]
- isocarboxazide (inhibitor of MAO-A and MAO-B); Homo sapiens [Chimenti 2010b]
- isocarboxazide (inhibits MAO-A and MAO-B irreversibly); Homo sapiens [Chimenti 2009a]
- isoproniazid (inhibits MAO-A and MAO-B irreversibly); Homo sapiens [Chimenti 2009a]
- kaempferol; Homo sapiens [Herraiz 2018]
- KF-17837 (a dual-target-directed drug inhibiting MAO-B and antagonizing A2A receptors); Homo sapiens, Mus musculus [Petzer 2009]
- KW-6002 (a dual-target-directed drug inhibiting MAO-B and antagonizing A2A receptors); Homo sapiens, Mus musculus [Petzer 2009]
- L-deprenyl; Bos taurus [La Regina 2007]
- L-deprenyl (inhibition of MAO A and MAO B); Homo sapiens [van Diermen 2009]
- L-deprenyl (irreversible cerebral MAO-B inhibitor); Mesocricetus auratus [Adjou 2008]
- ladostigil; Homo sapiens [Sun 2013]
- ladostigil (nonselective inhibitor); Rattus norvegicus [Pisani 2013]
- lamotrigine (its in vivo MAO-B inhibiting effect might contribute in part to its antidepressant activity); Homo sapiens [Muck-Seler 2008]
- lazabemide; Homo sapiens, Rattus norvegicus [Gottowik 1993, Guimaraes 2003, Chimenti 2010a, Qhobosheane 2019, Chirkova 2018]
- lazabemide (inhibitor of MAO-B); Homo sapiens [Chimenti 2010b]
- lazabemide (inhibits MAO-B reversibly); Homo sapiens [Chimenti 2009a]
- lazabemide (selective inhibition of MAO-B); Papio sp. [Saba 2009]
- lazabemide (the experimentally tested model compound is docked computationally to the active site of the MAO-B enzyme. The AutoDock 3.0.5 program is employed to perform automated molecular docking. The free energies of binding and inhibition constants (Ki) of the docked compounds are calculated by the Lamarckian Genetic Algorithm of AutoDock 3.0.5. Excellent to good correlations between the calculated and experimental Ki values are obtained); Homo sapiens [Toprakci 2005]
- LU-53439 (inhibits MAO-B reversibly); Homo sapiens [Chimenti 2009a]
- malate; Rattus norvegicus [Dunkel 2008]
- malvidin; Homo sapiens [Dreiseitel 2009]
- malvidin 3-O,5-O-di-beta-D-glucoside; Homo sapiens [Dreiseitel 2009]
- malvidin-3-O-beta-D-galactoside; Homo sapiens [Dreiseitel 2009]
- malvidin-3-O-beta-D-glucoside; Homo sapiens [Dreiseitel 2009]
- Mesobuthus gibbosus venom peptide (with specific MAO-A inhibitory activity, reversible, non-competitive, may be responsible for the anxiogenic effects of the scorpion venom on animals and humans); Rattus norvegicus [Ucar 2005]
- metamphetamine (i.e. N-methyl-1-phenyl-2-propanamine; i.e. N-methyl-1-phenyl-2-propanamine); Homo sapiens [Ramsay 2018]
- metanephrine (IC50: 0.252 mM, monoamine oxidase A); Homo sapiens [Tao 2005]
- methyl (2E,4E)-5-(1,3-benzodioxol-5-yl)penta-2,4-dienoate; Homo sapiens [Upadhyay 2009]
- methyl 4'-[(E)-(prop-2-yn-1-ylimino)methyl]biphenyl-4-carboxylate; Homo sapiens [Jia 2010]
- methylene blue; Danio rerio, Homo sapiens [Aldeco 2011, Milczek 2011, Herraiz 2018, Ramsay 2018]
- methylene blue (reversible enzyme-specific inhibitor); Rattus norvegicus [Wang 2011]
- moclobemide; Bos taurus, Rattus norvegicus, Homo sapiens [La Regina 2007, Goekhan-Kelekci 2009, Shi 2010, Chimenti 2010a, Maccioni 2010, Mathew 2015, Ramsay 2018]
- moclobemide (inhibitor of MAO-A); Homo sapiens [Chimenti 2010b]
- moclobemide (inhibits MAO-A reversibly); Homo sapiens [Chimenti 2009a]
- moclobemide (reversible inhibitor of isoform MAO-A); Homo sapiens, Rattus norvegicus [Tzvetkov 2017]
- moclobemide (specific for MAO-A); Homo sapiens [Alcaro 2010, Chimenti 2009b]
- moclobemide (specific inhibitor of isoform MAO-A); Rattus norvegicus [Pisani 2013]
- moclobemide (the MAO inhibitor is promising in the therapeutic management of post-traumatic stress disorder and panic disorder; the MAO inhibitor is promising in the therapeutic management of post-traumatic stress disorder and panic disorder); Homo sapiens [Bortolato 2008]
- mofegiline (a vinyl fluoroamine); Homo sapiens [Edmondson 2009]
- mofegiline (mechanism-based irreversible, competitive inhibition versus substrate of MAO-B with a 1:1 molar stoichiometry, also competitively inhibits MAO-A. Effects on UV absorption spectra of flavin, and inhibitor-bound enzyme structure, overview); Homo sapiens [Milczek 2008]
- N'-(2-cyanoethyl)-4-ethylbenzohydrazide; Homo sapiens [Ke 2009]
- N'-(nonan-5-yl)-2-naphthohydrazide; Homo sapiens [Ke 2009]
- N'-(nonan-5-yl)benzo[d][1,3]dioxole-5-carbohydrazide; Homo sapiens [Ke 2009]
- N'-phenyl-7-benzyloxy-2-oxo-2H-chromene-3-carbohydrazide; Homo sapiens [Chimenti 2009a]
- N,1-dimethyl-N-prop-2-yn-1-yl-1H-pyrrole-2-carboxamide; Bos taurus [La Regina 2007]
- N,N'-(1R,2S)-cyclohexane-1,2-diylbis(2-oxo-2H-chromene-3-carboxamide); Bos taurus, Rattus norvegicus [Chimenti 2006a, Dar 2005]
- N,N'-1,2-phenylenebis(2-oxo-2H-chromene-3-carboxamide); Bos taurus, Rattus norvegicus [Chimenti 2006a, Dar 2005]
- N,N'-1,4-phenylenebis(2-oxo-2H-chromene-3-carboxamide); Bos taurus, Rattus norvegicus [Chimenti 2006a, Dar 2005]
- N,N'-[(1,5-dioxopentane-1,5-diyl)bis[piperazine-4,1-diyl(3-fluorobenzene-4,1-diyl)[(5R)-2-oxo-1,3-oxazolidine-3,5-diyl]methanediyl]]diacetamide (IC50: 0.0005 mM, at 0.15 mM kynuramine); Homo sapiens [Jones 2005]
- N,N'-bis[[(5S)-3-(3-fluoro-4-morpholin-4-ylphenyl)-2-oxo-1,3-oxazolidin-5-yl]methyl]butanediamide (IC50: 0.09 mM, at 0.15 mM kynuramine); Homo sapiens [Jones 2005]
- N,N'-butane-1,4-diylbis(2-oxo-2H-chromene-3-carboxamide) (potent inhibitor of MAO-A with high selectivity towards MAO-B); Rattus norvegicus [Dar 2005]
- N,N'-butane-1,4-diylbis(2-oxo-2H-chromene-3-carboxamide) (potent inhibitor of MAO-A with high selectivity towards MAO-B; potent inhibitor of MAO-A with high selectivity towards MAO-B); Bos taurus [Chimenti 2006a]
- N,N'-butane-1,4-diylbis(7-methoxy-2-oxo-2H-chromene-3-carboxamide); Bos taurus, Rattus norvegicus [Chimenti 2006a, Dar 2005]
- N,N'-ethane-1,2-diylbis(2-oxo-2H-chromene-3-carboxamide); Bos taurus, Rattus norvegicus [Chimenti 2006a, Dar 2005]
- N,N'-hexane-1,6-diylbis(2-oxo-2H-chromene-3-carboxamide) (potent inhibitor of MAO-A with high selectivity towards MAO-B); Rattus norvegicus [Dar 2005]
- N,N'-hexane-1,6-diylbis(2-oxo-2H-chromene-3-carboxamide) (potent inhibitor of MAO-A with high selectivity towards MAO-B; potent inhibitor of MAO-A with high selectivity towards MAO-B); Bos taurus [Chimenti 2006a]
- N-((4-isopropylphenyl)-2-oxo-2H-chromene-3-carboxamide)-amide; Homo sapiens [Chimenti 2009a]
- N-(1-hydroxy-2,2,6,6-tetramethylpiperidin-4-yl)-2-(4-[[methyl(prop-2-yn-1-yl)amino]methyl]phenyl)acetamide; Homo sapiens, Rattus norvegicus [Upadhyay 2008a]
- N-(1-hydroxy-2,2,6,6-tetramethylpiperidin-4-yl)-2-(4-[[methyl(prop-2-yn-1-yl)amino]methyl]phenyl)acetamide (i.e. ParSL-1, a TEMPO-conjugated pargyline analogue; i.e. ParSL-1, a TEMPO-conjugated pargyline analogue); Homo sapiens [Upadhyay 2009]
- N-(1-hydroxy-2,2,6,6-tetramethylpiperidin-4-yl)-3-[[methyl(prop-2-yn-1-yl)amino]methyl]benzamide (i.e. ParSL-3, a TEMPO-conjugated pargyline analogue, specifically inhibits MAO-A); Homo sapiens [Upadhyay 2009]
- N-(1-hydroxy-2,2,6,6-tetramethylpiperidin-4-yl)-4-[[methyl(prop-2-yn-1-yl)amino]methyl]benzamide (i.e. ParSL-2, a TEMPO-conjugated pargyline analogue, specifically inhibits MAO-B); Homo sapiens [Upadhyay 2009]
- N-(1-phenylethyl)-1H-pyrrole-2-carboxamide; Bos taurus [La Regina 2007]
- N-(1H-pyrrol-2-ylmethyl)prop-2-yn-1-amine; Bos taurus [La Regina 2007]
- N-(2,3-dimethylphenyl)-2-oxo-2H-chromene-3-carboxamide; Homo sapiens [Chimenti 2009a]
- N-(2,4-dimethylphenyl)-2-oxo-2H-chromene-3-carboxamide; Homo sapiens [Chimenti 2009a]
- N-(2,6-difluorophenyl)-2-oxo-2H-chromene-3-carboxamide; Homo sapiens [Chimenti 2009a]
- N-(2,6-dimethylphenyl)-2-oxo-2H-chromene-3-carboxamide; Homo sapiens [Chimenti 2009a]
- N-(2-aminoethyl)-2-(7-[(3-chlorobenzyl)oxy]-2-oxo-2H-chromen-4-yl)acetamide; Rattus norvegicus [Pisani 2009]
- N-(2-aminoethyl)-2-oxo-2H-chromene-3-carboxamide; Homo sapiens [Chimenti 2009a]
- N-(2-aminoethyl)-4-chlorobenzamide; Homo sapiens [Milczek 2008]
- N-(2-aminoethyl)-aryl-carboxamide; Homo sapiens [Li 2002]
- N-(2-aminoethyl)-p-chlorobenzamide; Homo sapiens [Edmondson 2009]
- N-(2-aminoethyl)-p-chlorobenzamide (inhibits by covalent binding to the flavin ring); Homo sapiens [Binda 2003]
- N-(2-benzylphenyl)-2-oxo-2H-chromene-3-carboxamide; Homo sapiens [Chimenti 2009a]
- N-(2-benzylphenyl)-7-(4-fluorobenzyloxy)-2-oxo-2H-chromene-3-carboxamide; Homo sapiens [Chimenti 2009a]
- N-(2-benzylphenyl)-7-benzyloxy-2-oxo-2H-chromene-3-carboxamide; Homo sapiens [Chimenti 2009a]
- N-(2-chloro-6-methylphenyl)-2-oxo-2H-chromene-3-carboxamide; Homo sapiens [Chimenti 2009a]
- N-(2-cyclohexylethyl)-N-methyl-1H-pyrrole-2-carboxamide; Bos taurus [La Regina 2007]
- N-(2-methyl-1H-indol-5-yl)benzamide; Homo sapiens [Prins 2010]
- N-(2-methyl-1H-indol-5-yl)cyclohexanecarboxamide; Homo sapiens [Prins 2010]
- N-(2-methyl-6-chlorophenyl)-7-(4-fluorobenzyloxy)-2-oxo-2H-chromene-3-carboxamide; Homo sapiens [Chimenti 2009a]
- N-(2-methyl-6-chlorophenyl)-7-benzyloxy-2-oxo-2H-chromene-3-carboxamide; Homo sapiens [Chimenti 2009a]
- N-(2-morpholinoethyl)nicotinamide; Rattus norvegicus [Shi 2010]
- N-(2-phenylethyl),N-methyl-1H-pyrrole-2-carboxamide; Bos taurus [La Regina 2007]
- N-(3',4'-dimethylphenyl)-4-oxo-4H-chromene-3-carboxamide (tight-binding mechanism of inhibition); Homo sapiens [Reis 2018]
- N-(3'-chlorophenyl)-4-oxo-4H-chromene-3-carboxamide (tight-binding mechanism of inhibition); Homo sapiens [Reis 2018]
- N-(3'-fluorophenyl)-4-oxo-4H-chromene-3-carboxamide (tight-binding mechanism of inhibition); Homo sapiens [Reis 2018]
- N-(3,4-dichlorophenyl)-1-(2-methoxyethyl)-1H-indazole-5-carboxamide; Homo sapiens, Rattus norvegicus [Tzvetkov 2017]
- N-(3,4-dichlorophenyl)-1-methyl-1H-indazole-5-carboxamide; Homo sapiens, Rattus norvegicus [Tzvetkov 2017]
- N-(3,4-dichlorophenyl)-1H-indazole-5-carboxamide; Homo sapiens, Rattus norvegicus [Tzvetkov 2017]
- N-(3,4-dichlorophenyl)-2-methyl-2H-indazole-5-carboxamide; Homo sapiens, Rattus norvegicus [Tzvetkov 2017]
- N-(3,4-difluorophenyl)-1-methyl-1H-indazole-5-carboxamide; Homo sapiens, Rattus norvegicus [Tzvetkov 2017]
- N-(3,4-difluorophenyl)-1H-indazole-5-carboxamide; Homo sapiens, Rattus norvegicus [Tzvetkov 2017]
- N-(3,4-difluorophenyl)-2-methyl-2H-indazole-5-carboxamide; Homo sapiens, Rattus norvegicus [Tzvetkov 2017]
- N-(3,4-dimethoxyphenyl)-2-oxo-2H-chromene-3-carboxamide; Homo sapiens [Chimenti 2009a]
- N-(3,4-dimethoxyphenyl)-7-(4-fluorobenzyloxy)-2-oxo-2H-chromene-3-carboxamide; Homo sapiens [Chimenti 2009a]
- N-(3,4-dimethoxyphenyl)-7-benzyloxy-2-oxo-2H-chromene-3-carboxamide; Homo sapiens [Chimenti 2009a]
- N-(3,4-dimethoxyphenyl)-7-benzyloxy-8-methyl-2-oxo-2H-chromene-3-carboxamide; Homo sapiens [Chimenti 2009a]
- N-(3,4-dimethoxyphenyl)-8-methyl-2-oxo-7-(2-phenylethyl)-2H-chromene-3-carboxamide; Homo sapiens [Chimenti 2009a]
- N-(3,4-dimethyl-2-oxo-2H-chromen-7-yl)benzamide; Homo sapiens [Novaroli 2005]
- N-(3,4-dimethyl-2H-2-oxochromen-7-yl)-N,4-dimethylbenzensulfonamide (pIC50 for MAO-A: 5.34; pIC50 for MAO-B: 4.5); Rattus norvegicus [Catto 2006]
- N-(3,4-dimethylphenyl)-2-oxo-2H-chromene-3-carboxamide; Homo sapiens [Chimenti 2009a]
- N-(3,5-dimethoxyphenyl)-2-oxo-2H-chromene-3-carboxamide; Homo sapiens [Chimenti 2009a]
- N-(3,5-dimethoxyphenyl)-7-(4-fluorobenzyloxy)-2-oxo-2H-chromene-3-carboxamide; Homo sapiens [Chimenti 2009a]
- N-(3,5-dimethoxyphenyl)-7-benzyloxy-2-oxo-2H-chromene-3-carboxamide; Homo sapiens [Chimenti 2009a]
- N-(3,5-dimethylphenyl)-2-oxo-2H-chromene-3-carboxamide; Homo sapiens [Chimenti 2009a]
- N-(3-chloro-4-fluorophenyl)-1-methyl-1H-indazole-5-carboxamide (NTZ-1441; NTZ-1441); Homo sapiens, Rattus norvegicus [Tzvetkov 2017]
- N-(3-chloro-4-fluorophenyl)-1H-indazole-5-carboxamide; Homo sapiens, Rattus norvegicus [Tzvetkov 2017]
- N-(3-chloro-4-fluorophenyl)-2-methyl-2H-indazole-5-carboxamide (NTZ-1442; NTZ-1442); Homo sapiens, Rattus norvegicus [Tzvetkov 2017]
- N-(3-fluorophenyl)-2-oxo-2H-chromene-3-carboxamide; Homo sapiens [Chimenti 2009a]
- N-(3-methylphenyl)-2-oxo-2H-chromene-3-carboxamide; Homo sapiens [Chimenti 2009a]
- N-(3-morpholinopropyl)nicotinamide; Rattus norvegicus [Shi 2010]
- N-(3-phenylpropyl),N-methyl-1H-pyrrole-2-carboxamide; Bos taurus [La Regina 2007]
- N-(3-phenylpropyl)-1H-pyrrole-2-carboxamide; Bos taurus [La Regina 2007]
- N-(3-trifluoromethylphenyl)-2-oxo-2H-chromene-3-carboxamide; Homo sapiens [Chimenti 2009a]
- N-(3-{[(3,4-dimethyl-2-oxo-2H-chromen-7-yl)oxy]methyl}phenyl)acetamide; Homo sapiens [Novaroli 2005]
- N-(4-benzyloxybenzyl)-4-methylthioamphetamine; Rattus norvegicus [Vilches-Herrera 2009]
- N-(4-butoxybenzyl)-4-methylthioamphetamine; Rattus norvegicus [Vilches-Herrera 2009]
- N-(4-cyano-2,3,5,6-tetrafluorophenyl)-2-oxo-2H-chromene-3-carboxamide; Homo sapiens [Chimenti 2009a]
- N-(4-cyano-2,3,5,6-tetrafluorophenyl)-7-(4-fluorobenzyloxy)-2-oxo-2H-chromene-3-carboxamide; Homo sapiens [Chimenti 2009a]
- N-(4-cyano-2,3,5,6-tetrafluorophenyl)-7-benzyloxy-2-oxo-2H-chromene-3-carboxamide; Homo sapiens [Chimenti 2009a]
- N-(4-ethylphenyl)-2-oxo-2H-chromene-3-carboxamide; Homo sapiens [Chimenti 2009a]
- N-(4-fluorophenyl)-2-oxo-2H-chromene-3-carboxamide; Homo sapiens [Chimenti 2009a]
- N-(4-hydroxybenzyl)-4-methylthioamphetamine (weak inhibition of MAO-A; weak inhibition of MAO-B); Rattus norvegicus [Vilches-Herrera 2009]
- N-(4-isopropylphenyl)-7-(4-fluorobenzyloxy)-2-oxo-2H-chromene-3-carboxamide; Homo sapiens [Chimenti 2009a]
- N-(4-isopropylphenyl)-7-benzyloxy-2-oxo-2H-chromene-3-carboxamide; Homo sapiens [Chimenti 2009a]
- N-(4-methanesulfonylphenyl)-2-oxo-2H-chromene-3-carboxamide; Homo sapiens [Chimenti 2009a]
- N-(4-methoxybenzyl)-4-methylthioamphetamine; Rattus norvegicus [Vilches-Herrera 2009]
- N-(4-methoxyphenyl)-2-oxo-2H-chromene-3-carboxamide; Homo sapiens [Chimenti 2009a]
- N-(4-phenylbutyl),N-methyl 1H-pyrrole-2-carboxamide; Bos taurus [La Regina 2007]
- N-(4-phenylbutyl)-1H-pyrrole-2-carboxamide; Bos taurus [La Regina 2007]
- N-([(5S)-3-[3-fluoro-4-(4-pyrazin-2-ylpiperazin-1-yl)phenyl]-2-oxo-1,3-oxazolidin-5-yl]methyl)acetamide; Homo sapiens [Jones 2005]
- N-([(5S)-3-[4-(4-bromo-1H-imidazol-1-yl)-3-fluorophenyl]-2-oxo-1,3-oxazolidin-5-yl]methyl)acetamide; Homo sapiens [Jones 2005]
- N-(biphenyl-2-yl)-2-oxo-2H-chromene-3-carboxamide; Homo sapiens [Chimenti 2009a]
- N-(butan-2-yl)-2-oxo-2H-chromene-3-carboxamide; Homo sapiens [Chimenti 2009a]
- N-(cycloheptylidenemethyl)-4-(3-methoxyphenyl)-1,3-thiazol-2-amine; Homo sapiens [Chimenti 2010a]
- N-(prop-2-ynyl)-2-oxo-2H-chromene-3-carboxamide; Homo sapiens [Chimenti 2009a]
- N-2-phenylethyl-1H-pyrrole-2-carboxamide; Bos taurus [La Regina 2007]
- N-[(1R)-1-cyclohexylethyl]-1H-pyrrole-2-carboxamide; Bos taurus [La Regina 2007]
- N-[(1S)-1-cyclohexylethyl]-1H-pyrrole-2-carboxamide; Bos taurus [La Regina 2007]
- N-[3-(2,4-dichlorophenoxy)propyl]-N-methyl-prop-2-yn-1-amine (i.e. clorgiline); Homo sapiens [Jia 2010]
- N-[4-(methylsulfonyl)phenyl]-2-oxo-2H-chromene-3-carboxamide; Homo sapiens [Chimenti 2009a]
- N-[[(5S)-3-(3-fluoro-4-morpholin-4-ylphenyl)-2-oxo-1,3-oxazolidin-5-yl]methyl]acetamide; Homo sapiens [Jones 2005]
- N-benzyl,N-methyl-1H-pyrrole-2-carboxamide; Bos taurus [La Regina 2007]
- N-benzyl-(4-methylthioamphetamine) (weak inhibition of MAO-A; weak inhibition of MAO-B); Rattus norvegicus [Vilches-Herrera 2009]
- N-benzyl-(6-butoxy-2-naphthyl)-2-aminopropane; Rattus norvegicus [Vilches-Herrera 2009]
- N-benzyl-(6-methoxy-2-naphthyl)-2-aminopropane; Rattus norvegicus [Vilches-Herrera 2009]
- N-benzyl-1-(1-methyl-1H-pyrrol-2-yl)methanamine (most selective MAO-A inhibitor); Bos taurus [La Regina 2007]
- N-benzyl-12-isothiocyanato-N-methyldodecan-1-amine (irreversible inhibition with respect to isoform MAO-A, competitive inhibition with respect to isoform MAO-B; irreversible inhibition with respect to isoform MAO-A, competitive inhibition with respect to isoform MAO-B); Homo sapiens [Bonaiuto 2013]
- N-benzyl-1H-pyrrole-2-carboxamide; Bos taurus [La Regina 2007]
- N-benzyl-2-(7-[(3-chlorobenzyl)oxy]-2-oxo-2H-chromen-4-yl)-acetamide; Rattus norvegicus [Pisani 2009]
- N-benzyl-2-oxo-2H-chromene-3-carboxamide; Homo sapiens [Chimenti 2009a]
- N-benzyl-7-benzyloxy-2-oxo-2H-chromene-3-carboxamide; Homo sapiens [Chimenti 2009a]
- N-benzyl-N-methyl-1-(1-methyl-1H-pyrrol-2-yl)methanamine; Bos taurus [La Regina 2007]
- N-benzyl-N-methyl-2-oxo-2H-chromene-3-carboxamide; Homo sapiens [Chimenti 2009a]
- N-benzyl-N-methylprop-2-yn-1-amine (i.e. pargyline); Homo sapiens [Jia 2010]
- N-benzylprop-2-yn-1-amine; Homo sapiens [Jia 2010]
- N-butyl-2-(7-[(3-chlorobenzyl)oxy]-2-oxo-2H-chromen-4-yl)-acetamide; Rattus norvegicus [Pisani 2009]
- N-butyl-2-(7-[(3-chlorobenzyl)oxy]-2-oxo-2H-chromen-4-yl)-N-methylacetamide; Rattus norvegicus [Pisani 2009]
- N-cyclohexyl-2-oxo-2H-chromene-3-carboxamide; Homo sapiens [Chimenti 2009a]
- N-cyclohexyl-7-benzyloxy-2-oxo-2H-chromene-3-carboxamide; Homo sapiens [Chimenti 2009a]
- N-cyclopropyl-3-(4-fluorophenyl)-5-(4-methoxyphenyl)-4,5-dihydro-1H-pyrazole-1-carbothioamide; Rattus norvegicus [Koc 2014]
- N-cyclopropyl-3-(4-fluorophenyl)-5-(4-methylphenyl)-4,5-dihydro-1H-pyrazole-1-carbothioamide; Rattus norvegicus [Koc 2014]
- N-cyclopropyl-3-(4-fluorophenyl)-5-(naphthalen-2-yl)-4,5-dihydro-1H-pyrazole-1-carbothioamide; Rattus norvegicus [Koc 2014]
- N-cyclopropyl-3-(4-fluorophenyl)-5-phenyl-4,5-dihydro-1H-pyrazole-1-carbothioamide; Rattus norvegicus [Koc 2014]
- N-ethyl-3-(4-fluorophenyl)-5-(4-methoxyphenyl)-4,5-dihydro-1H-pyrazole-1-carbothioamide; Rattus norvegicus [Koc 2014]
- N-ethyl-3-(4-fluorophenyl)-5-(4-methylphenyl)-4,5-dihydro-1H-pyrazole-1-carbothioamide; Rattus norvegicus [Koc 2014]
- N-ethyl-3-(4-fluorophenyl)-5-(naphthalen-2-yl)-4,5-dihydro-1H-pyrazole-1-carbothioamide; Rattus norvegicus [Koc 2014]
- N-ethyl-3-(4-fluorophenyl)-5-phenyl-4,5-dihydro-1H-pyrazole-1-carbothioamide; Rattus norvegicus [Koc 2014]
- N-isobutyl-7-benzyloxy-2-oxo-2H-chromene-3-carboxamide; Homo sapiens [Chimenti 2009a]
- N-isopropyl-7-benzyloxy-2-oxo-2H-chromene-3-carboxamide; Homo sapiens [Chimenti 2009a]
- N-methoxy-2-(3-methylphenyl)maleimide; Papio sp. [Manley-King 2009]
- N-methyl,N-(benzyl),N-(pyrrol-2-ylmethyl)amine (pH 7.4, 38°Cmost selective MAO-B inhibitor); Bos taurus [La Regina 2007]
- N-methyl-1-phenyl-N-(1H-pyrrol-2-ylmethyl)ethanamine; Bos taurus [La Regina 2007]
- N-methyl-2-(3-bromophenyl)maleimide; Papio sp. [Manley-King 2009]
- N-methyl-2-(3-chlorophenyl)maleimide; Papio sp. [Manley-King 2009]
- N-methyl-2-(3-fluorophenyl)maleimide; Papio sp. [Manley-King 2009]
- N-methyl-2-(3-methylphenyl)maleimide; Papio sp. [Manley-King 2009]
- N-methyl-2-(3-trifluoromethylphenyl)maleimide; Papio sp. [Manley-King 2009]
- N-methyl-2-phenyl-N-(1H-pyrrol-2-ylmethyl)ethanamine; Bos taurus [La Regina 2007]
- N-methyl-2-phenylmaleimide; Papio sp. [Manley-King 2009]
- N-methyl-3-phenyl-N-(1H-pyrrol-2-ylmethyl)propan-1-amine; Bos taurus [La Regina 2007]
- N-methyl-4-phenyl-N-(1H-pyrrol-2-ylmethyl)butan-1-amine; Bos taurus [La Regina 2007]
- N-methyl-N-(1-phenylethyl)-1H-pyrrole-2-carboxamide; Bos taurus [La Regina 2007]
- N-methyl-N-[(1-methyl-1H-pyrrol-2-yl)methyl]prop-2-yn-1-amine; Bos taurus [La Regina 2007]
- N-methyl-N-benzyl-2-oxo-2H-chromene-3-carboxamide; Homo sapiens [Chimenti 2009a]
- N-methyl-N-phenyl-2-oxo-2H-chromene-3-carboxamide; Homo sapiens [Chimenti 2009a]
- N-methyl-N-phenyl-7-benzyloxy-2-oxo-2H-chromene-3-carboxamide; Homo sapiens [Chimenti 2009a]
- N-methyl-N-propargyl-1(R)-aminoindan (the experimentally tested model compound is docked computationally to the active site of the MAO-B enzyme. The AutoDock 3.0.5 program is employed to perform automated molecular docking. The free energies of binding and inhibition constants (Ki) of the docked compounds are calculated by the Lamarckian Genetic Algorithm of AutoDock 3.0.5. Excellent to good correlations between the calculated and experimental Ki values are obtained); Homo sapiens [Toprakci 2005]
- N-phenyl-1H-indazole-5-carboxamide; Homo sapiens, Rattus norvegicus [Tzvetkov 2017]
- N-phenyl-1H-pyrrole-2-carboxamide; Bos taurus [La Regina 2007]
- N-prop-2-yn-1-yl-1H-pyrrole-2-carboxamide; Bos taurus [La Regina 2007]
- N-propargyl-1(R)-aminoindan (the experimentally tested model compound is docked computationally to the active site of the MAO-B enzyme. The AutoDock 3.0.5 program is employed to perform automated molecular docking. The free energies of binding and inhibition constants (Ki) of the docked compounds are calculated by the Lamarckian Genetic Algorithm of AutoDock 3.0.5. Excellent to good correlations between the calculated and experimental Ki values are obtained); Homo sapiens [Toprakci 2005]

References:
[Li 2002] Li, M.; Hubalek, F.; Newton-Vinson, P.; Edmondson, D.E. High-level expression of human liver monoamine oxidase A in Pichia pastoris: comparison with the enzyme expressed in Saccharomyces cerevisiae (2002), Protein Expr. Purif., 24, 152-162.
[Gottowik 1993] Gottowik, J.; Cesura, A.M.; Malherbe, P.; Lang, G.; Da Prada, M. Characterization of wild-type and mutant forms of human monoamine oxidase A and B expressed in a mammalian cell line (1993), FEBS Lett., 317, 152-156.
[Guimaraes 2003] Guimaraes, J.T.; Vindis, C.; Soares-da-Silva, P.; Parini, A. Differential substrate specificity of monoamine oxidase in the rat heart and renal cortex (2003), Life Sci., 73, 955-967.
[Binda 2003] Binda, C.; Li, M.; Hubalek, F.; Restelli, N.; Edmondson, D.E.; Mattevi, A. Insights into the mode of inhibition of human mitochondrial monoamine oxidase B from high-resolution crystal structures (2003), Proc. Natl. Acad. Sci. USA, 100, 9750-9755.
[Ucar 2005] Ucar, G.; Tas, C.; Tuemer, A. Monoamine oxidase inhibitory activities of the scorpion Mesobuthus gibbosus (Buthidae) venom peptides (2005), Toxicon, 45, 43-52.
[Jones 2005] Jones, T.Z.; Fleming, P.; Eyermann, C.J.; Gravestock, M.B.; Ramsay, R.R. Orientation of oxazolidinones in the active site of monoamine oxidase (2005), Biochem. Pharmacol., 70, 407-416.
[Tao 2005] Tao, G.; Irie, Y.; Li, D.J.; Keung, W.M. Eugenol and its structural analogs inhibit monoamine oxidase A and exhibit antidepressant-like activity (2005), Bioorg. Med. Chem., 13, 4777-4788.
[Novaroli 2005] Novaroli, L.; Reist, M.; Favre, E.; Carotti, A.; Catto, M.; Carrupt, P.A. Human recombinant monoamine oxidase B as reliable and efficient enzyme source for inhibitor screening (2005), Bioorg. Med. Chem., 13, 6212-6217.
[Toprakci 2005] Toprakci, M.; Yelekci, K. Docking studies on monoamine oxidase-B inhibitors: estimation of inhibition constants (K(i)) of a series of experimentally tested compounds (2005), Bioorg. Med. Chem. Lett., 15, 4438-4446.
[Chimenti 2006a] Chimenti, F.; Secci, D.; Bolasco, A.; Chimenti, P.; Granese, A.; Carradori, S.; Befani, O.; Turini, P.; Alcaro, S.; Ortuso, F. Synthesis, molecular modeling studies, and selective inhibitory activity against monoamine oxidase of N,N-bis[2-oxo-2H-benzopyran]-3-carboxamides (2006), Bioorg. Med. Chem. Lett., 16, 4135-4140.
[Hubalek 2005] Hubalek, F.; Binda, C.; Khalil, A.; Li, M.; Mattevi, A.; Castagnoli, N.; Edmondson, D.E. Demonstration of isoleucine 199 as a structural determinant for the selective inhibition of human monoamine oxidase B by specific reversible inhibitors (2005), J. Biol. Chem., 280, 15761-15766.
[Dar 2005] Dar, A.; Khan, K.M.; Ateeq, H.S.; Khan, S.; Rahat, S.; Perveen, S.; Supuran, C.T. Inhibition of monoamine oxidase-A activity in rat brain by synthetic hydrazines: structure-activity relationship (SAR) (2005), J. Enzyme Inhib. Med. Chem., 20, 269-274.
[Catto 2006] Catto, M.; Nicolotti, O.; Leonetti, F.; Carotti, A.; Favia, A.D.; Soto-Otero, R.; Mendez-Alvarez, E.; Carotti, A. Structural insights into monoamine oxidase inhibitory potency and selectivity of 7-substituted coumarins from ligand- and target-based approaches (2006), J. Med. Chem., 49, 4912-4925.
[Bortolato 2008] Bortolato, M.; Chen, K.; Shih, J.C. Monoamine oxidase inactivation: From pathophysiology to therapeutics (2008), Adv. Drug Deliv. Rev., 60, 1527-1533.
[Upadhyay 2008a] Upadhyay, A.K.; Wang, J.; Edmondson, D.E. Comparison of the structural properties of the active site cavities of human and rat monoamine oxidase A and B in their soluble and membrane-bound forms (2008), Biochemistry, 47, 526-536.
[Dunkel 2008] Dunkel, P.; Gelain, A.; Barlocco, D.; Haider, N.; Gyires, K.; Sperlagh, B.; Magyar, K.; Maccioni, E.; Fadda, A.; Matyus, P. Semicarbazide-sensitive amine oxidase/vascular adhesion protein 1: recent developments concerning substrates and inhibitors of a promising therapeutic target (2008), Curr. Med. Chem., 15, 1827-1839.
[La Regina 2007] La Regina, G.; Silvestri, R.; Artico, M.; Lavecchia, A.; Novellino, E.; Befani, O.; Turini, P.; Agostinelli, E. New pyrrole inhibitors of monoamine oxidase: synthesis, biological evaluation, and structural determinants of MAO-A and MAO-B selectivity (2007), J. Med. Chem., 50, 922-931.
[Cruz 2007] Cruz, F.; Edmondson, D.E. Kinetic properties of recombinant MAO-A on incorporation into phospholipid nanodisks (2007), J. Neural Transm., 114, 699-702.
[Wang 2007] Wang, J.; Edmondson, D.E. Do monomeric vs dimeric forms of MAO-A make a difference? A direct comparison of the catalytic properties of rat and human MAO-As (2007), J. Neural Transm., 114, 721-724.
[Muck-Seler 2008] Muck-Seler, D.; Sagud, M.; Mustapic, M.; Nedic, G.; Babic, A.; Mihaljevic Peles, A.; Jakovljevic, M.; Pivac, N. The effect of lamotrigine on platelet monoamine oxidase type B activity in patients with bipolar depression (2008), Prog. Neuropsychopharmacol. Biol. Psychiatry, 32, 1195-1198.
[Upadhyay 2009] Upadhyay, A.K.; Edmondson, D.E. Development of spin-labeled pargyline analogues as specific inhibitors of human monoamine oxidases A and B (2009), Biochemistry, 48, 3928-3935.
[Van der Walt 2009] Van der Walt, E.M.; Milczek, E.M.; Malan, S.F.; Edmondson, D.E.; Castagnoli, N.; Bergh, J.J.; Petzer, J.P. Inhibition of monoamine oxidase by (E)-styrylisatin analogues (2009), Bioorg. Med. Chem. Lett., 19, 2509-2513.
[Vilches-Herrera 2009] Vilches-Herrera, M.; Miranda-Sepulveda, J.; Rebolledo-Fuentes, M.; Fierro, A.; Luehr, S.; Iturriaga-Vasquez, P.; Cassels, B.K.; Reyes-Parada, M. Naphthylisopropylamine and N-benzylamphetamine derivatives as monoamine oxidase inhibitors (2009), Bioorg. Med. Chem., 17, 2452-2460.
[Wang 2009a] Wang, J.; Harris, J.; Mousseau, D.D.; Edmondson, D.E. Mutagenic probes of the role of Ser209 on the cavity shaping loop of human monoamine oxidase A (2009), FEBS J., 276, 4569-4581.
[van Diermen 2009] van Diermen, D.; Marston, A.; Bravo, J.; Reist, M.; Carrupt, P.A.; Hostettmann, K. Monoamine oxidase inhibition by Rhodiola rosea L. roots (2009), J. Ethnopharmacol., 122, 397-401.
[Milczek 2008] Milczek, E.M.; Bonivento, D.; Binda, C.; Mattevi, A.; McDonald, I.A.; Edmondson, D.E. Structural and mechanistic studies of mofegiline inhibition of recombinant human monoamine oxidase B (2008), J. Med. Chem., 51, 8019-8026.
[Adjou 2008] Adjou, K.T.; Dilda, P.; Aumond, P.; Gueddari, S.; Deslys, J.P.; Dormont, D.; Seman, M. Increase of monoamine oxidase-B activity in the brain of scrapie-infected hamsters (2008), Neurochem. Int., 52, 1416-1421.
[Petzer 2009] Petzer, J.P.; Castagnoli, N.; Schwarzschild, M.A.; Chen, J.F.; Van der Schyf, C.J. Dual-target-directed drugs that block monoamine oxidase B and adenosine A(2A) receptors for Parkinsons disease (2009), Neurotherapeutics, 6, 141-151.
[Wang 2009b] Wang, J.; Edmondson, D.E. High-level expression and purification of rat monoamine oxidase A (MAO A) in Pichia pastoris: comparison with human MAO A (2009), Protein Expr. Purif., 70, 211-217.
[Saba 2009] Saba, W.; Valette, H.; Peyronneau, M.A.; Bramoulle, Y.; Coulon, C.; Curet, O.; George, P.; Dolle, F.; Bottlaender, M. [(11)C]SL25.1188, a new reversible radioligand to study the monoamine oxidase type B with PET: preclinical characterisation in nonhuman primate (2009), Synapse, 64, 61-69.
[Edmondson 2009] Edmondson, D.E.; Binda, C.; Wang, J.; Upadhyay, A.K.; Mattevi, A. Molecular and mechanistic properties of the membrane-bound mitochondrial monoamine oxidases (2009), Biochemistry, 48, 4220-4230.
[Jia 2010] Jia, Z.; Wei, S.; Zhu, Q. Monoamine oxidase inhibitors: benzylidene-prop-2-ynyl-amines analogues (2010), Biol. Pharm. Bull., 33, 725-728.
[Alcaro 2010] Alcaro, S.; Gaspar, A.; Ortuso, F.; Milhazes, N.; Orallo, F.; Uriarte, E.; Yanez, M.; Borges, F. Chromone-2- and -3-carboxylic acids inhibit differently monoamine oxidases A and B (2010), Bioorg. Med. Chem. Lett., 20, 2709-2712.
[Manley-King 2009] Manley-King, C.I.; TerreBlanche, G.; Castagnoli, N.; Bergh, J.J.; Petzer, J.P. Inhibition of monoamine oxidase B by N-methyl-2-phenylmaleimides (2009), Bioorg. Med. Chem., 17, 3104-3110.
[Goekhan-Kelekci 2009] Goekhan-Kelekci, N.; Simsek, O.O.; Ercan, A.; Yelekci, K.; Sahin, Z.S.; I?ik, S.; Ucar, G.; Bilgin, A.A. Synthesis and molecular modeling of some novel hexahydroindazole derivatives as potent monoamine oxidase inhibitors (2009), Bioorg. Med. Chem., 17, 6761-6772.
[Shi 2010] Shi, L.; Yang, Y.; Li, Z.L.; Zhu, Z.W.; Liu, C.H.; Zhu, H.L. Design of novel nicotinamides as potent and selective monoamine oxidase a inhibitors (2010), Bioorg. Med. Chem., 18, 1659-1664.
[Chimenti 2010a] Chimenti, F.; Secci, D.; Bolasco, A.; Chimenti, P.; Granese, A.; Carradori, S.; Maccioni, E.; Cardia, M.C.; Yanez, M.; Orallo, F.; Alcaro, S.; Ortuso, F.; Cirilli, R.; Ferretti, R.; Distinto, S.; Kirchmair, J.; Langer, T. Synthesis, semipreparative HPLC separation, biological evaluation, and 3D-QSAR of hydrazothiazole derivatives as human monoamine oxidase B inhibitors (2010), Bioorg. Med. Chem., 18, 5063-5070.
[Chimenti 2010b] Chimenti, F.; Bolasco, A.; Secci, D.; Chimenti, P.; Granese, A.; Carradori, S.; Yanez, M.; Orallo, F.; Ortuso, F.; Alcaro, S. Investigations on the 2-thiazolylhydrazyne scaffold: synthesis and molecular modeling of selective human monoamine oxidase inhibitors (2010), Bioorg. Med. Chem., 18, 5715-5723.
[Ke 2009] Ke, S.; Qian, X.; Liu, F.; Wang, N.; Yang, Q.; Li, Z. Novel 4H-1,3,4-oxadiazin-5(6H)-ones with hydrophobic and long alkyl chains: design, synthesis, and bioactive diversity on inhibition of monoamine oxidase, chitin biosynthesis and tumor cell (2009), Eur. J. Med. Chem., 44, 2113-2121.
[Prins 2010] Prins, L.H.; Petzer, J.P.; Malan, S.F. Inhibition of monoamine oxidase by indole and benzofuran derivatives (2010), Eur. J. Med. Chem., 45, 4458-4466.
[Maccioni 2010] Maccioni, E.; Alcaro, S.; Orallo, F.; Cardia, M.C.; Distinto, S.; Costa, G.; Yanez, M.; Sanna, M.L.; Vigo, S.; Meleddu, R.; Secci, D. Synthesis of new 3-aryl-4,5-dihydropyrazole-1-carbothioamide derivatives. An investigation on their ability to inhibit monoamine oxidase (2010), Eur. J. Med. Chem., 45, 4490-4498.
[Chimenti 2009a] Chimenti, F.; Secci, D.; Bolasco, A.; Chimenti, P.; Bizzarri, B.; Granese, A.; Carradori, S.; Yanez, M.; Orallo, F.; Ortuso, F.; Alcaro, S. Synthesis, molecular modeling, and selective inhibitory activity against human monoamine oxidases of 3-carboxamido-7-substituted coumarins (2009), J. Med. Chem., 52, 1935-1942.
[Chimenti 2009b] Chimenti, F.; Fioravanti, R.; Bolasco, A.; Chimenti, P.; Secci, D.; Rossi, F.; Yanez, M.; Orallo, F.; Ortuso, F.; Alcaro, S. Chalcones: a valid scaffold for monoamine oxidases inhibitors (2009), J. Med. Chem., 52, 2818-2824.
[Pisani 2009] Pisani, L.; Muncipinto, G.; Miscioscia, T.F.; Nicolotti, O.; Leonetti, F.; Catto, M.; Caccia, C.; Salvati, P.; Soto-Otero, R.; Mendez-Alvarez, E.; Passeleu, C.; Carotti, A. Discovery of a novel class of potent coumarin monoamine oxidase B inhibitors: development and biopharmacological profiling of 7-[(3-chlorobenzyl)oxy]-4-[(methylamino)methyl]-2H-chromen-2-one methanesulfonate (NW-1772) as a highly potent, selective, revers (2009), J. Med. Chem., 52, 6685-6706.
[Dreiseitel 2009] Dreiseitel, A.; Korte, G.; Schreier, P.; Oehme, A.; Locher, S.; Domani, M.; Hajak, G.; Sand, P.G. Berry anthocyanins and their aglycons inhibit monoamine oxidases A and B (2009), Pharmacol. Res., 59, 306-311.
[Wang 2011] Wang, J.; Edmondson, D.E. 2H kinetic isotope effects and pH dependence of catalysis as mechanistic probes of rat monoamine oxidase A: comparisons with the human enzyme (2011), Biochemistry, 50, 7710-7717.
[Aldeco 2011] Aldeco, M.; Arslan, B.K.; Edmondson, D.E. Catalytic and inhibitor binding properties of zebrafish monoamine oxidase (zMAO): comparisons with human MAO A and MAO B (2011), Comp. Biochem. Physiol. B, 159, 78-83.
[Milczek 2011] Milczek, E.M.; Binda, C.; Rovida, S.; Mattevi, A.; Edmondson, D.E. The gating residues Ile199 and Tyr326 in human monoamine oxidase B function in substrate and inhibitor recognition (2011), FEBS J., 278, 4860-4869.
[Pisani 2013] Pisani, L.; Barletta, M.; Soto-Otero, R.; Nicolotti, O.; Mendez-Alvarez, E.; Catto, M.; Introcaso, A.; Stefanachi, A.; Cellamare, S.; Altomare, C.; Carotti, A. Discovery, biological evaluation, and structure-activity and -selectivity relationships of 6'-substituted (E)-2-(benzofuran-3(2H)-ylidene)-N-methylacetamides, a novel class of potent and selective monoamine oxidase inhibitors (2013), J. Med. Chem., 56, 2651-2664.
[Mathew 2015] Mathew, B.; Mathew, G.E.; Ucar, G.; Baysal, I.; Suresh, J.; Vilapurathu, J.K.; Prakasan, A.; Suresh, J.K.; Thomas, A. Development of fluorinated methoxylated chalcones as selective monoamine oxidase-B inhibitors Synthesis, biochemistry and molecular docking studies (2015), Bioorg. Chem., 62, 22-29 .
[Sun 2013] Sun, Y.; Chen, J.; Chen, X.; Huang, L.; Li, X. Inhibition of cholinesterase and monoamine oxidase-B activity by tacrine-homoisoflavonoid hybrids (2013), Bioorg. Med. Chem., 21, 7406-7417 .
[Koc 2014] Koc, G.?.; Tan, O.U.; Ucar, G.; Yildirim, E.; Erol, K.; Palaska, E. Synthesis and monoamine oxidase inhibitory activities of some 3-(4-fluorophenyl)-5-aryl-n-substituted-4,5-dihydro-(1H)-pyrazole-1-carbothioamide derivatives (2014), Drug Res., 64, 591-598 .
[Tzvetkov 2017] Tzvetkov, N.T.; Stammler, H.G.; Neumann, B.; Hristova, S.; Antonov, L.; Gastreich, M. Crystal structures, binding interactions, and ADME evaluation of brain penetrant N-substituted indazole-5-carboxamides as subnanomolar, selective monoamine oxidase B and dual MAO-A/B inhibitors (2017), Eur. J. Med. Chem., 127, 470-492 .
[Bonaiuto 2013] Bonaiuto, E.; Milelli, A.; Cozza, G.; Tumiatti, V.; Marchetti, C.; Agostinelli, E.; Fimognari, C.; Hrelia, P.; Minarini, A.; Di Paolo, M.L. Novel polyamine analogues from substrates towards potential inhibitors of monoamine oxidases (2013), Eur. J. Med. Chem., 70, 88-101 .
[Qhobosheane 2019] Qhobosheane, M.; Legoabe, L.; Petzer, A.; Petzer, J. The monoamine oxidase inhibition properties of C6-mono- and N3/C6-disubstituted derivatives of 4(3H)-quinazolinone (2019), Bioorg. Chem., 85, 60-65 .
[Cheng 2019] Cheng, K.; Li, S.; Lv, X.; Tian, Y.; Kong, H.; Huang, X.; Duan, Y.; Han, J.; Xie, Z.; Liao, C. Design, synthesis and biological evaluation of novel human monoamine oxidase B inhibitors based on a fragment in an X-ray crystal structure (2019), Bioorg. Med. Chem. Lett., 29, 1012-1018 .
[Chirkova 2018] Chirkova, Z.; Kabanova, M.; Filimonov, S.; Abramov, I.; Petzer, A.; Engelbrecht, I.; Petzer, J.; Yu Suponitsky, K.; Veselovsky, A. An investigation of the monoamine oxidase inhibition properties of pyrrolo[3,4-f]indole-5,7-dione and indole-5,6-dicarbonitrile derivatives (2018), Drug Dev. Res., 79, 81-93 .
[Herraiz 2018] Herraiz, T.; Flores, A.; Fernandez, L. Analysis of monoamine oxidase (MAO) enzymatic activity by high-performance liquid chromatography-diode array detection combined with an assay of oxidation with a peroxidase and its application to MAO inhibitors from foods and plants (2018), J. Chromatogr. B Analyt. Technol. Biomed. Life Sci., 1073, 136-144 .
[Reis 2018] Reis, J.; Manzella, N.; Cagide, F.; Mialet-Perez, J.; Uriarte, E.; Parini, A.; Borges, F.; Binda, C. Tight-binding inhibition of human monoamine oxidase B by chromone analogs a kinetic, crystallographic, and biological analysis (2018), J. Med. Chem., 61, 4203-4212 .
[Yang 2017] Yang, D.; Wang, R.; Zhu, J.; Cao, Q.; Qin, J.; Zhu, H.; Qian, S. Synthesis, crystal structures, molecular docking, vitro monoamine oxidase-B inhibitory activity of transition metal complexes with 2-{4-[bis (4-fluorophenyl)methyl]piperazin-1-yl} acetic acid (2017), J. Mol. Struct., 1128, 493-498 .
[Ramsay 2018] Ramsay, R.; Albreht, A. Kinetics, mechanism, and inhibition of monoamine oxidase (2018), J. Neural Transm., 125, 1659-1683 .